Drug: Sodium pertechnetate (99mTc) and stannous chloride, anhydrous
KEGG drug D08761
Also called: Tin colloid Tc-99m (TN)

Properties:
Component: Sodium pertechnetate (99mTc), Stannous chloride, anhydrous

Efficacy:
Diagnostic (hepatosplenic disorders), Radioactive agent

Classification:
Anatomical Therapeutic Chemical (ATC) classification > V VARIOUS > V09 DIAGNOSTIC RADIOPHARMACEUTICALS > V09G CARDIOVASCULAR SYSTEM > V09GA Technetium (99mTc) compounds > V09GA06 Technetium (99mTc) stannous agent labelled cells
Therapeutic category of drugs in Japan > 4  Agents affecting cellular function > 43  Radioactive drugs > 430  Radioactive drugs > 4300  Radioactive drugs

Comment:
Therapeutic category: 4300
ATC code: V09GA06
Product: D08761<JP/US>

Cross-references:
PubChem: 96025444
